2,3-di-O-geranyl-sn-glycero-1-phospho-myo-inositol (cpd15844) in ModelSEED biochemistry

formula C49H82O11P, charge -1, mass 877.0

BiGG dggpi

Formed in:
- L-Inositol + CDP-2,3-digeranylgeranyl-sn-glycerol <=> CMP + H+ + 2,3-di-O-geranyl-sn-glycero-1-phospho-myo-inositol (rxn10460)
Consumed in:
- 8 NADPH + 8 H+ + 2,3-di-O-geranyl-sn-glycero-1-phospho-myo-inositol <=> 8 NADP + 2,3-O-phytanyl-sn-glycero-1-phospho-myo-inositol (rxn10442)